propene degradation

Organisms with evidence: Xanthobacter versatilis
Source: MetaCyc

Steps:
1. propene + oxygen + NADH + H+ => (R)-1,2-epoxypropane + H2O + NAD+ (EC 1.14.13.69; 1.14.13.69-RXN)
   enzyme: propylene monooxygenase [Xanthobacter autotrophicus], encoded by aamA (Xaut_4857) + aamE (Xaut_4861) + aamB (Xaut_4858) + aamF (Xaut_4862) + aamC (Xaut_4859) + aamD (Xaut_4860); cofactors: binuclear non-heme iron cluster
2. coenzyme M + (R)-1,2-epoxypropane => 2-(R)-hydroxypropyl-CoM (EC 4.4.1.23; 4.2.99.19-RXN)
   enzyme: (R)-2-hydroxypropyl-CoM:2-mercaptoethanesulfonate lyase (epoxyalkane-ring-forming) [Xanthobacter autotrophicus], encoded by xecA (Xaut_4865); cofactors: Zn2+
3. NAD+ + 2-(R)-hydroxypropyl-CoM => H+ + 2-oxopropyl-CoM + NADH (EC 1.1.1.268; 1.1.1.268-RXN)
   enzyme: 2-(R)-hydroxypropyl-CoM dehydrogenase [Xanthobacter autotrophicus], encoded by xecD (Xaut_4868); inhibited by (2S)-2-hydroxypropyl-CoM (competitive)
4. propene + oxygen + NADH + H+ => (S)-1,2-epoxypropane + H2O + NAD+ (EC 1.14.13.69; RXN-8806)
   enzyme: propylene,NADH:oxygen oxidoreductase [Xanthobacter autotrophicus], encoded by aamA (Xaut_4857) + aamE (Xaut_4861) + aamB (Xaut_4858) + aamF (Xaut_4862) + aamC (Xaut_4859) + aamD (Xaut_4860); cofactors: binuclear non-heme iron cluster
5. coenzyme M + (S)-1,2-epoxypropane => (2S)-2-hydroxypropyl-CoM (EC 4.4.1.23; RXN-8805)
   enzyme: (S)-2-hydroxypropyl-CoM:2-mercaptoethanesulfonate lyase (epoxyalkane-ring-forming) [Xanthobacter autotrophicus], encoded by xecA (Xaut_4865); cofactors: Zn2+
6. NAD+ + (2S)-2-hydroxypropyl-CoM => H+ + 2-oxopropyl-CoM + NADH (EC 1.1.1.269; 1.1.1.269-RXN)
   enzyme: 2-(S)-hydroxypropyl-CoM dehydrogenase [Xanthobacter autotrophicus], encoded by xecE (Xaut_4869)
7. 2-oxopropyl-CoM + NADPH + CO2 => NADP+ + acetoacetate + coenzyme M (EC 1.8.1.5; 1.8.1.5-RXN)
   enzyme: 2-oxopropyl-CoM reductase (carboxylating) [Xanthobacter autotrophicus], encoded by xecC (Xaut_4867); cofactors: FAD
   follows step 3

Genes (10): aamA, aamE, aamB, aamF, aamC, aamD, xecA, xecD, xecE, xecC

Identifier: PWY-5534
Synonyms: propylene degradation
Pathway class: Alkene Degradation
Expected taxonomic range: Bacteria
